Regulon: CcpA regulon
Species: Streptococcus gallolyticus UCN34
Database: RegPrecise 3
Biological process: Global catabolite repression
Effector: Fructose-1,6-bisphosphate; HPr, phosphocarrier protein
Regulator family: LacI
Regulator locus tag: GALLO_1582
Regulog: CcpA - Streptococcaceae
Regulator type: Transcription factor
Size: 98 genes in 52 operons
Method: comparative genomics reconstruction; positions are relative to the first gene's start codon

Regulated operons:
- queA. Site: TTTAAAACGATTACAA at -93 (score 4.7). Genes: queA (GALLO_0664): S-adenosylmethionine:tRNA ribosyltransferase-isomerase (EC 5.-.-.-).
- sacC. Site: ATGATAACGCTTTCTC at -84 (score 4.3). Genes: sacC (GALLO_0112): Fructanase (EC 3.2.1.80) / Levanase (EC 3.2.1.65).
- SPy1879. Sites: AAGAAAACATTTTATT at -157 (score 4.1); TGGTAAACGCATTCAT at -86 (score 4.2). Genes: SPy1879 (GALLO_1994): Predicted membrane protein.
- bglA. Site: TTGTAACCGCTTGCTA at -49 (score 4.3). Genes: bglA (GALLO_1217): 6-phospho-beta-glucosidase (EC 3.2.1.86).
- yieF-frd2. Sites: ATGTCAACGCTTACAT at -171 (score 4.6); ATAAAAACGTTTACAT at -73 (score 4.9). Genes: yieF (GALLO_1928): Predicted NADH-dependent flavin oxidoreductase; frd2 (GALLO_1929): Predicted NADPH-dependent FMN reductase.
- pck. Site: ATGAAAGCGTATGCAA at -57 (score 4.5). Genes: pck (GALLO_0747): Phosphoenolpyruvate carboxykinase (EC 4.1.1.49).
- galK-galT. Site: ATGAAACCGTAATCAT at -41 (score 4.3). Genes: galK (GALLO_0198): Galactokinase (EC 2.7.1.6); galT (GALLO_0199): Galactose-1-phosphate uridylyltransferase (EC 2.7.7.10).
- treP-treA. Site: TGGAAAACGATTACAA at -82 (score 4.4). Genes: treP (GALLO_2175): Trehalose-specific PTS system, IIABC components (EC 2.7.1.69); treA (GALLO_2174): Trehalose-6-phosphate hydrolase (EC 3.2.1.93).
- acoA-acoB. Site: TTTAAAACGTTTTCAA at -99 (score 5). Genes: acoA (GALLO_0867): Acetoin dehydrogenase E1 component alpha-subunit (EC 1.2.4.-); acoB (GALLO_0868): Acetoin dehydrogenase E1 component beta-subunit (EC 1.2.4.-).
- pfk-pyk. Sites: ATTGAAGCGCTATCAA at -135 (score 4.3); TTGAAAACGATTTATC at -111 (score 4). Genes: pfk (GALLO_0989): 6-phosphofructokinase (EC 2.7.1.11); pyk (GALLO_0990): Pyruvate kinase (EC 2.7.1.40).
- rheA. Sites: ATGAAAACGTGTTATT at -139 (score 4.2); ATGAAACTGTTTCCTA at -116 (score 3.9). Genes: rheA (GALLO_0655): Cold-shock DEAD-box protein A.
- lacA1-lacB1-lacC1-lacD1-gatA-gatB-gatC. Site: AAAAAAACGTTTTTAA at -55 (score 4.5). Genes: lacA1 (GALLO_0177): Galactose-6-phosphate isomerase, LacA subunit (EC 5.3.1.26); lacB1 (GALLO_0178): Galactose-6-phosphate isomerase, LacB subunit (EC 5.3.1.26); lacC1 (GALLO_0179): Putative tagatose-6-phosphate kinase; lacD1 (GALLO_0180): Tagatose 1,6-diphosphate aldolase (EC 4.1.2.40); gatA (GALLO_0181): PTS system, galactose-specific IIA component (EC 2.7.1.69); gatB (GALLO_0182): PTS system, galactose-specific IIB component (EC 2.7.1.69); gatC (GALLO_0183): PTS system, galactose-specific IIC component (EC 2.7.1.69).
- ackA. Site: ATGAAAGCGCTTTAGA at -25 (score 4.4). Genes: ackA (GALLO_0095): Acetate kinase (EC 2.7.2.1).
- manL. Site: TTGAAAACGTTTTACA at -128 (score 4.5). Genes: manL (GALLO_0350): PTS system, mannose-specific IIAB components.
- SP_0238-SP_0238. Site: ATGAAAGCAATTATTA at 0 (score 3.9). Genes: SP_0238 (GALLO_0236): Predicted transcriptional regulator, ACT family; SP_0238 (GALLO_0237): Glycerol-3-phosphate dehydrogenase homolog (EC 1.1.1.94).
- udk. Site: AAGTAAGAGTTTTCAG at -79 (score 4.1). Genes: udk (GALLO_0750): Uridine kinase (EC 2.7.1.48) [C1].
- treR. Site: TTGTAATCGTTTTCCA at -129 (score 4.4). Genes: treR (GALLO_2176): Trehalose utilization transcriptional regulator TreR, GntR family.
- codY-pncA. Site: AAGAATGCGTTTACAA at -112 (score 4.6). Genes: codY (GALLO_1876): Amino acid metabolism global transcriptional regulator CodY, CodY family; pncA (GALLO_1875): Nicotinamidase (EC 3.5.1.19).
- apbE. Sites: TTTAAAACACTTACTG at -122 (score 3.8); TAGAAAGCGTTATCCT at -47 (score 4.3). Genes: apbE (GALLO_1031): Predicted thiamine biosynthesis lipoprotein.
- xylH. Site: TAAAAATCGATTTATT at 10 (score 3.9). Genes: xylH (GALLO_1032): 4-oxalocrotonate tautomerase (EC 5.3.2.-); Xylose transport system permease protein xylH.
- lrgA-lrgB. Site: ATGTAAACGTTTCAAG at -68 (score 4.2). Genes: lrgA (GALLO_0983): Antiholin-like protein LrgA; lrgB (GALLO_0982): LrgA-associated membrane protein LrgB.
- ccpA. Sites: AATTAAACGCTTACAA at -122 (score 4.7); TTGAAAGTGTTTCCAA at -71 (score 4.3). Genes: ccpA (GALLO_1582): Carbon catabolism global transcriptional regulator CcpA, LacI family.
- malE-malF-malG. Sites: ATGAAATCGCTTAAAT at -156 (score 4.7); CTGCAAACGGTTGCAT at -66 (score 3.9). Genes: malE (GALLO_1399): Maltose/maltodextrin ABC transporter, substrate-binding protein; malF (GALLO_1400): Maltose/maltodextrin ABC transporter, permease protein 1; malG (GALLO_1401): Maltose/maltodextrin ABC transporter, permease protein 2.
- butA. Site: TTGTAAGCGCTATAAT at -46 (score 4.6). Genes: butA (GALLO_0485): 2,3-butanediol dehydrogenase, S-alcohol forming, (R)-acetoin-specific (EC 1.1.1.4) / Acetoin (diacetyl) reductase (EC 1.1.1.5).
- raiA. Sites: ATGAAAGCAGTATAAT at -59 (score 3.8); AAGAAAGCGCTTTATA at -34 (score 4.8). Genes: raiA (GALLO_0504): Ribosome-associated protein Y.
- mtlA-mtlR-mtlF-mtlD. Site: TGTAAAACGCTTACAT at -57 (score 4.4). Genes: mtlA (GALLO_0993): Mannitol-specific PTS system, IIBC component (EC 2.7.1.69); mtlR (GALLO_0994): Mannitol operon antiterminator, BglG family; mtlF (GALLO_0995): Mannitol-specific PTS system, mannitol-specific IIA component (EC 2.7.1.69); mtlD (GALLO_0996): Mannitol-1-phosphate 5-dehydrogenase (EC 1.1.1.17).
- pgm. Site: ATGAAAGCGTTTAGAA at -39 (score 4.6). Genes: pgm (GALLO_1123): Phosphoglucomutase (EC 5.4.2.2).
- pfl. Site: TGGAAAACGCTTCCTT at -82 (score 4.2). Genes: pfl (GALLO_1953): Pyruvate formate-lyase (EC 2.3.1.54).
- scrB-scrR. Site: AAGAAAACGTTTACTA at -52 (score 4.9). Genes: scrB (GALLO_1893): Sucrose-6-phosphate hydrolase (EC 3.2.1.26); scrR (GALLO_1894): Sucrose operon repressor ScrR, LacI family.
- gabD. Sites: ACGATAGCGTTTACTT at -146 (score 4.1); TTGAAACCGTTTCCTG at -132 (score 4.1). Genes: gabD (GALLO_0925): Succinate-semialdehyde dehydrogenase [NAD] (EC 1.2.1.24); Succinate-semialdehyde dehydrogenase [NADP+] (EC 1.2.1.16).
- glpF2. Sites: AAGTAAACGTTTTAAT at -103 (score 4.8); CAGATAACCTTTACAT at -83 (score 3.8). Genes: glpF2 (GALLO_1958): Glycerol uptake facilitator protein.
- glgB-glgC-glgD-glgA. Site: TATAAAGCGCTTACAT at -142 (score 4.8). Genes: glgB (GALLO_0782): 1,4-alpha-glucan (glycogen) branching enzyme, GH-13-type (EC 2.4.1.18); glgC (GALLO_0783): Glucose-1-phosphate adenylyltransferase (EC 2.7.7.27); glgD (GALLO_0784): Glucose-1-phosphate adenylyltransferase (EC 2.7.7.27); glgA (GALLO_0785): Glycogen synthase, ADP-glucose transglucosylase (EC 2.4.1.21).
- naoX. Site: TTGTAAGCGTTTTATA at -66 (score 4.8). Genes: naoX (GALLO_1130): Predicted NADH oxidase.
- ptsH-ptsI. Sites: ATGAAAACGCTCAAAA at -200 (score 4.4); AAGAAAGCGCGCACAA at -122 (score 3.8); TTGTAAGGGTTATCAT at -58 (score 4.3). Genes: ptsH (GALLO_0744): Phosphotransferase system, HPr-related protein; ptsI (GALLO_0745): Phosphoenolpyruvate-protein kinase, PTS system component (EC 2.7.3.9).
- pgi. Site: TGGTAAACGCTTTATT at -105 (score 4.2). Genes: pgi (GALLO_2098): Glucose-6-phosphate isomerase (EC 5.3.1.9).
- pflA. Site: TAGAAAATGTTATAAT at -51 (score 3.9). Genes: pflA (GALLO_1781): Pyruvate formate-lyase activating enzyme (EC 1.97.1.4).
- fruR-fruB-fruA. Site: CTGTAAACGATTTCAG at -30 (score 4.4). Genes: fruR (GALLO_1319): Fructose utilization transcriptional regulator FruR, DeoR family; fruB (GALLO_1318): 1-phosphofructokinase (EC 2.7.1.56); fruA (GALLO_1317): Fructose-specific PTS system, IIABC component (EC 2.7.1.69).
- pepX. Sites: ATGTAAAGGTTATCTG at -54 (score 3.8); ATTAAAACGTTTACTT at -34 (score 4.8). Genes: pepX (GALLO_1959): Xaa-Pro dipeptidyl-peptidase.
- fmpA-fmpB-fmpC-fmpD-fmpE. Site: GTGAAAACGCTTAATA at -55 (score 4.2). Genes: fmpA (GALLO_0117): Predicted mannose specific PTS system, IIA component; fmpB (GALLO_0118): Predicted mannose specific PTS system, IIB component; fmpC (GALLO_0119): Predicted mannose specific PTS system, IIC component; fmpD (GALLO_0120): Predicted mannose specific PTS system, IID component; fmpE (GALLO_0121): Predicted mannose specific PTS system, putative EII component.
- sgaT-sgaB-sgaC-sgaH-sgaU-sgaE. Site: TTGTTTGCGCTTACAT at -71 (score 4.3). Genes: sgaT (GALLO_2127): Ascorbate-specific PTS system, IIC component; sgaB (GALLO_2126): Ascorbate-specific PTS system, IIB component (EC 2.7.1.69); sgaC (GALLO_2125): Ascorbate-specific PTS system, IIA component (EC 2.7.1.-); sgaH (GALLO_2124): 3-keto-L-gulonate 6-phosphate decarboxylase (EC 4.1.1.85); sgaU (GALLO_2123): L-xylulose 5-phosphate 3-epimerase (EC 5.1.3.-); sgaE (GALLO_2122): L-ribulose-5-phosphate 4-epimerase (EC 5.1.3.4).
- tkt. Site: TGGGAAACGTTTAAAA at -119 (score 3.9). Genes: tkt (GALLO_0400): Transketolase (EC 2.2.1.1).
- coaA. Sites: TTGTAACGGTTTTCAA at -69 (score 4.4); ATTAAAGTGCTATAAT at -47 (score 3.8). Genes: coaA (GALLO_1139): Pantothenate kinase (EC 2.7.1.33).
- lacR2. Site: TTAAAAACGTTTTTTT at -269 (score 4.5). Genes: lacR2 (GALLO_0176): Lactose phosphotransferase system transcriptional regulator LacR, DeoR family.
- cas1-cas2-str0660. Site: ATGTAAACGCTATATA at -148 (score 4.4). Genes: cas1 (GALLO_1438): CRISPR/Cas system-associated protein Cas1; cas2 (GALLO_1437): CRISPR/Cas system-associated protein Cas2; str0660 (GALLO_1436): hypothetical protein.
- rnc-yibB. Sites: GAAAAAGCGTTTTAAT at -90 (score 4); AAAGAAACGTTTTAAT at -56 (score 4.1). Genes: rnc (GALLO_1551): Ribonuclease III (EC 3.1.26.3); yibB (GALLO_1550): Chromosome segregation ATPase.
- pulA. Site: TTTAAAACATTTTATA at -64 (score 3.9). Genes: pulA (GALLO_1462): Pullulanase (EC 3.2.1.41).
- galR. Site: ATGATTACGGTTTCAT at -125 (score 4.3). Genes: galR (GALLO_0197): Galactose utilization transcriptional regulator GalR, LacI family.
- celB-celR-celA-SP_0309-celD. Site: ATGTAAGCGTTTTTAT at -56 (score 4.9). Genes: celB (GALLO_1213): Cellobiose-specific PTS, component EIIB; celR (GALLO_1212): Cellobiose utilization transcriptional regulator CelR, BglG family; celA (GALLO_1211): Cellobiose-specific PTS, component EIIA; SP_0309 (GALLO_1210): Conserved hypothetical protein; celD (GALLO_1209): Cellobiose-specific PTS, component EIIC.
- malR. Site: TTGACAGCGCTTTAAA at -62 (score 4.6). Genes: malR (GALLO_0148): Maltose utilization transcriptional regulator MalR, LacI family.
- lacT-lacF-lacE-lacG. Site: AAGAAAGGGTTTACAA at -180 (score 4.6). Genes: lacT (GALLO_1046): Predicted transcription antiterminator LacT, BglG family; lacF (GALLO_1047): Lactose-specific PTS system, IIA component (EC 2.7.1.69); lacE (GALLO_1048): Lactose-specific PTS system, IIBC component (EC 2.7.1.69); lacG (GALLO_1049): 6-phospho-beta-galactosidase (EC 3.2.1.85).
- malR. Site: ATTTAAGCGATTTCAT at -178 (score 4.7). Genes: malR (GALLO_1398): Maltose utilization transcriptional regulator MalR, LacI family.
- scrA-scrK. Site: TAGTAAACGTTTTCTT at -162 (score 4.9). Genes: scrA (GALLO_1892): Sucrose-specific PTS system, IIABC component (EC 2.7.1.69); scrK (GALLO_1891): Fructokinase (EC 2.7.1.4).
